L-tryptophan biosynthesis in Anaeromyxobacter dehalogenans (strain ATCC BAA-258 / DSM 21875 / 2CP-1)

Class: Amino-acid biosynthesis

Sub-pathway: L-tryptophan from chorismate
Step 2 of 5: Anthranilate phosphoribosyltransferase, gene trpD (A2cp1_4197), UniProt B8JAL5, EC 2.4.2.18
  N-(5-phospho-beta-D-ribosyl)anthranilate + diphosphate = 5-phospho-alpha-D-ribose 1-diphosphate + anthranilate [RHEA:11768]
  Cofactors: Mg(2+)
  Evidence for the pathway: by sequence model
